microRNA: hsa-miR-621
Species: Homo sapiens
Database: DIANA-TarBase

Experimentally supported targets (22):
ASH1L CASP2 CD68 DCAF12 DHRS7 DUSP6 EIF4B FBN2 FMNL2 HAS3 KMT5A LPAR1 NEK9 PTGS2 RNF145 SOD1 SUPT6H TRIP12 UBE3C YWHAB ZBTB18 ZNF264
